RHEA:60240: N(6),N(6),N(6)-trimethyl-L-lysyl(36)-[histone H3] + 2-oxoglutarate + O2 = N(6),N(6)-dimethyl-L-lysyl(36)-[histone H3] + formaldehyde + succinate + CO2

Left side:
- N(6),N(6),N(6)-trimethyl-L-lysyl(36)-[histone H3]: GENERIC:15536; reactive part N(6),N(6),N(6)-trimethyl-L-lysine residue (CHEBI:61961, position 36)
- 2-oxoglutarate [2-oxoglutarate(2−)]: CHEBI:16810; formula C5H4O5, charge -2; SMILES O=C([O-])CCC(=O)C(=O)[O-]
- O2 [dioxygen]: CHEBI:15379; formula O2, charge 0; SMILES O=O
Right side:
- N(6),N(6)-dimethyl-L-lysyl(36)-[histone H3]: GENERIC:9787; reactive part N(6),N(6)-dimethyl-L-lysine residue (CHEBI:61976, position 36)
- formaldehyde: CHEBI:16842; formula CH2O, charge 0; SMILES C=O
- succinate [succinate(2−)]: CHEBI:30031; formula C4H4O4, charge -2; SMILES O=C([O-])CCC(=O)[O-]
- CO2 [carbon dioxide]: CHEBI:16526; formula CO2, charge 0; SMILES O=C=O
Reaction SMILES (left to right): *N[C@@H](CCCC[N+](C)(C)C)C(*)=O.O=C([O-])CCC(=O)C(=O)[O-].O=O>>*N[C@@H](CCCC[NH+](C)C)C(*)=O.[H]C([H])=O.O=C([O-])CCC(=O)[O-].O=C=O
Status: approved, chemically balanced.
Cross-references: MetaCyc RXN-20625
Comment: RHEA:60240 part of RHEA:60236
Specific form of: N(6),N(6),N(6)-trimethyl-L-lysyl-[protein] + 2-oxoglutarate + O2 = N(6),N(6)-dimethyl-L-lysyl-[protein] + formaldehyde + succinate + CO2 (RHEA:61952)

Literature: PMID:16732292, PMID:28743002, PMID:19061644, PMID:17589523, PMID:17525156, PMID:16603238
